(2E)-octenoate (cpd38421) in ModelSEED biochemistry

formula C8H13O2, charge -1; SMILES CCCCC/C=C/C(=O)[O-]; InChIKey CWMPPVPFLSZGCY-VOTSOKGWSA-M

Synonyms: (2E)-oct-2-enoate

ChEBI 143526

Formed in:
- H2O + NADP + (E)-oct-2-enal => NADPH + 2 H+ + (2E)-octenoate (rxn54758)
- H2O + NAD + (E)-oct-2-enal => NADH + 2 H+ + (2E)-octenoate (rxn54759)